Glisolamide (INN)
KEGG drug D02429
Also called: Glysolamide; Diabenor (TN)

Properties:
- Formula: C20H26N4O5S
- Exact mass: 434.1624
- Mol weight: 434.51

Efficacy:
- Antidiabetic, Hypoglycemic

Class:
- Antidiabetic agent
- DG01508  Sulfonylurea receptor agonist
- DG01734  Sulfonylurea
- DG02044  Hypoglycemic agent
- DG01734  Sulfonylurea

Classification:
- Drug groups > Antidiabetic agent > DG01508  Sulfonylurea receptor agonist > DG01734  Sulfonylurea
- Drug groups > Antidiabetic agent > DG02044  Hypoglycemic agent > DG01734  Sulfonylurea

Comment:
- Sulfonylurea

Cross-references:
- CAS: 24477-37-0
- PubChem: 7849487
- LigandBox: D02429
- J-GLOBAL: J16.701K
